Reactions and enzymes of one metabolic pathway
1. UDP-N-acetyl-D-glucosamine + 1-Phosphatidyl-D-myo-inositol <=> UDP + alpha-D-GlcNAc-(1->6)-Ino-P
   enzyme: phosphatidylinositol N-acetylglucosaminyltransferase (EC 2.4.1.198) [Homo sapiens PIGA; Mus musculus Piga; Saccharomyces cerevisiae S288C GPI15, GPI19, GPI1, GPI2, SPT14; Arabidopsis thaliana PIGA, PIGC, At1g61280]
   note: natural substrates
   ids: KEGG R05916
2. alpha-D-GlcN-(1->6)-Ino-P + Palmitoyl-CoA <=> alpha-D-GlcN-(1->6)-Ino(acyl)-P + CoA
   enzyme:  (EC 2.3)
   note: natural substrates, generic
   ids: KEGG R05918
3. Dolichyl phosphate D-mannose + alpha-D-GlcN-(1->6)-Ino(acyl)-P <=> Dolichyl phosphate + alpha-D-Man-(1->4)-alpha-D-GlcN-(1->6)-Ino(acyl)-P
   enzyme:  (EC 2.4.1)
   note: natural substrates, generic
   ids: KEGG R05919
4. Dolichyl phosphate D-mannose + alpha-D-Man-(1->6)-alpha-D-Man2P(EtN)-(1->4)-alpha-D-GlcN-(1->6)-Ino(acyl)-P <=> Dolichyl phosphate + alpha-D-Man-(1->2)-alpha-D-Man-(1->6)-alpha-D-Man2P(EtN)-(1->4)-alpha-D-GlcN-(1->6)-Ino(acyl)-P
   enzyme:  (EC 2.4.1)
   note: natural substrates, generic
   ids: KEGG R05922
5. Dolichyl phosphate D-mannose + alpha-D-Man-(1->2)-alpha-D-Man-(1->6)-alpha-D-Man2P(EtN)-(1->4)-alpha-D-GlcN-(1->6)-Ino(acyl)-P <=> Dolichyl phosphate + alpha-D-Man-(1->2)-alpha-D-Man-(1->2)-alpha-D-Man-(1->6)-alpha-D-Man2P(EtN)-(1->4)-alpha-D-GlcN-(1->6)-Ino(acyl)-P
   enzyme:  (EC 2.4.1)
   note: natural substrates, generic
   ids: KEGG R07129
6. Phosphatidylethanolamine + alpha-D-Man-(1->2)-alpha-D-Man-(1->6)-alpha-D-Man2P(EtN)-(1->4)-alpha-D-GlcN-(1->6)-Ino(acyl)-P <=> 1,2-Diacyl-sn-glycerol + alpha-D-Man6P(EtN)-(1->2)-alpha-D-Man-(1->6)-alpha-D-Man2P(EtN)-(1->4)-alpha-D-GlcN-(1->6)-Ino(acyl)-P
   enzyme: no enzyme assigned
   note: natural substrates, generic
   ids: KEGG R08107
7. alpha-D-GlcNAc-(1->6)-Ino-P + H2O <=> alpha-D-GlcN-(1->6)-Ino-P + Acetate
   enzyme: N-acetylglucosaminylphosphatidylinositol deacetylase (EC 3.5.1.89) [Homo sapiens PIGL; Mus musculus Pigl; Saccharomyces cerevisiae S288C GPI12]
   note: natural substrates
   ids: KEGG R05917
8. alpha-D-GlcN-(1->6)-Ino-P + H2O <=> 6-(alpha-D-glucosaminyl)-1D-myo-inositol + Phosphatidate
   enzyme: glycosylphosphatidylinositol phospholipase D (EC 3.1.4.50) [Homo sapiens GPLD1; Mus musculus Gpld1]
   note: natural substrates
   ids: KEGG R06623
Gene names in square brackets are Swiss-Prot proteins with that EC number.

Pathway: Glycosylphosphatidylinositol (GPI)-anchor biosynthesis (KEGG pathway; reactions matched in BKMS-react)